Curated chemical-gene interactions, Comparative Toxicogenomics Database
Organism: Mus musculus

Interactions in context:
- the compound inhibits the reaction [Ethylene Dibromide results in increased activity of GGT1 protein] (PMID 12628311)
- the compound inhibits the reaction [Kainic Acid results in increased expression of SERPINE1 mRNA] (PMID 15850565)
- SULT1A1 protein results in increased sulfation of the compound (PMID 11181495)

Effects on cell and tissue processes:
- the compound inhibits the reaction [Norepinephrine results in increased apoptotic cell clearance], in Peritoneum, Macrophages, Cells, Cultured (PMID 14674709)
- the compound inhibits the reaction [Norepinephrine results in increased cell chemotaxis], in Peritoneum, Macrophages, Cells, Cultured (PMID 14674709)
- the compound inhibits the reaction [Cnidarian Venoms results in increased positive regulation of smooth muscle contraction], in Vas Deferens (PMID 21319174)

Compound: Phentolamine (MeSH D010646)
